Relations of Homo sapiens UBXN2B in Comparative Toxicogenomics Database, through Pathway Commons
Gene-to-gene relations here were derived automatically, often by joining two papers through a shared chemical. They need not mean that one gene acts on the other.

UBXN2B has its expression controlled by PPARA [PMID 19710929].
UBXN2B is affected by FR900359 [PMID 37730182]; N(alpha)-methyl-L-tryptophan [PMID 31054353]; Resveratrol [PMID 23557933]; all-trans-retinoic acid [PMID 33167477]; benzo[a]pyrene [PMID 27901495]; benzo[a]pyrene diol epoxide I [PMID 26238291]; butanal [PMID 26079696]; caffeine [PMID 35688186]; cisplatin [PMID 27392435]; cyclosporin A [PMID 25562108]; formaldehyde [PMID 23649840]; pirinixic acid [PMID 19710929]; testosterone [PMID 33359661]; valproic acid [PMID 29154799]; vorinostat [PMID 27188386].